MNXR187735: reaction in the MetaNetX namespace

Reaction: Lipopolysaccharides (MNXM738754) [side 1] = Lipopolysaccharides (MNXM738754) [side 2]
Mass and charge balanced. Transport between compartments.

The same reaction in each source database:
- ModelSEED rxn47957: Lipopolysaccharides [inside] = Lipopolysaccharides [outside]
